Protein: ATG16L1 (autophagy related 16 like 1)
Species: Homo sapiens
Database: PhosphoSitePlus regulatory sites
Protein type: Adaptor/scaffold; Autophagy; Membrane protein, peripheral
UniProt: Q676U5

Modified sites with a known effect (5):
- K151 monomethylation: ECLDLRTkLCDLERA | domain ATG16 | process: apoptosis, induced; autophagy, inhibited | note: methylation at K151 inhibits phosphorylation of ATG16L1 at S139 | PMID 29634390
- S268 phosphorylation: SRAATRRsVSSFPVP | function: protein degradation | process: autophagy, inhibited | PMID 31580256
- S269 phosphorylation: RAATKRLsQPAGGLL | function: protein degradation | process: autophagy, inhibited | PMID 31580256
- S278 phosphorylation: PAGGLLDsITNIFGR | function: protein stabilization | process: autophagy, induced | note: enhance cleavage of T300A ATG16L1 via phosphorylation on S278 | PMID 28082356; 31126908
- T300 phosphorylation: VPQDNVDtHPGSGKE | function: protein stabilization; intracellular localization | process: autophagy, induced | note: induces xenophagy | PMID 31267703
